Organism: Homo sapiens

Steps, following the curated links (steps without a link are placed after those that make their inputs):

1. SRC phosphorylates CDH1
In the canine MDCK cell line, CDH1 (E-cadherin) and CTNNB1 (beta-catenin) are phosphorylated on tyrosine residues by recombinant SRC expressed from a construct obtained from the avian Rous sarcoma virus (Behrens et al. 1993; Fujita et al. 2002). Recombinant human CDH1 is phosphorylated by recombinant avian SRC at least on tyrosine residues Y753 and Y754, of which Y754 is critical for the subsequent CBLL1 (Hakai) binding (Mukherjee et al. 2012), which correspond to residues Y755 and Y756 in mouse CDH1, reported to be critical for CBLL1 binding in MDCK cell line (Fujita et al. 2002). Phosphorylation of Y755 and Y755 of a recombinant mouse CDH1 by a recombinant avian SRC in MDCK cells is necessary for ubiquitination, lysosomal targeting, and degradation of CDH1 (Palacios et al. 2005). Recombinant SRC phosphorylates tyrosine residues of recombinant human CTNNB1 and JUP (plakoglobin), affecting their association with CDH1 and CTNNA1 (Miravet et al. 2003). While some of the tyrosine residues in the armadillo repeats of CTNNB1 and JUP are conserved, their phosphorylation pattern by SRC was inconsistent between the two proteins (Miravet et al. 2003). Additional potential SRC target sites that are not conserved between CTNNB1 and JUP are also present (Miravet et al. 2003). Tyrosine phosphorylation at an unknown coordinate has been annotated for both CTNNB1 and JUP, until more data becomes available (Miravet et al. 2003). In human breast cancer cell line MCF7, tyrosine phosphorylation of CDH1 correlates with SRC activation downstream of calcium depletion-activated CDC42 RHO GTPase, and activated EGFR (Shen et al. 2008). In human hepatocellular carcinoma cell line HepG2, tyrosine phosphorylation of CDH1 and CTNND1 (p120 catenin or delta-catenin) correlates with and is dependent on the activation of SRC kinase, and negatively impacts CDH1 and CTNND1 binding (Chen et al. 2009). Activation of SRC in HepG2, followed by subsequent CBLL1-mediated ubiquitination of CDH1 and lysosomal degradation of CDH1, can be triggered by the integrin-interacting protein BSG (also known as Basigin or CD147) (Lu et al. 2018). In human colon carcinoma cell lines, RACK1 protein, which is able to bind to both SRC and CDH1, inhibits SRC-mediated tyrosine phosphorylation of CDH1, CTNNB1, and CTNND1, and the subsequent CBLL1-mediated ubiquitination of CDH1 (Swaminathan and Cartwright 2012).
Phosphorylation of CTNND1 by SRC family kinases was studied in more detail using recombinant mouse CTNND1, where eight tyrosine residues, conserved in human CTNND1, were identified as phosphorylated by SRC (Mariner et al. 2001), although at least some of the sites can also be phosphorylated by tyrosine kinases unrelated to SRC (Mariner et al. 2004).
While the canonical PIP5K1C isoform of 668 amino acids promotes trafficking of CDH1 to the plasma membrane, the PIP5K1C splicing isoform of 707 amino acids was reported to promote lysosomal degradation of CDH1 in response to SRC kinase activation (Schill et al. 2014). PIP5K1C isoform of 707 amino acids is directly tyrosine phosphorylated by SRC on its C-terminus, which regulates its interaction with the endosomal sorting machinery and, in a RAB7-dependent manner, targets CDH1 to lysosomes for degradation (Schill et al. 2014).
SRC-mediated phosphorylation decreases the affinity of CTNNB1 and JUP for CDH1 (Miravet et al. 2003; Lu et al. 2018), and they are therefore shown to dissociate from CDH1 after SRC-mediated phosphorylation.
Reaction: Man,Man9GlucNAc2,p-3S-CDH1:CTNNB1,JUP:CTNNA1:CTNND1 [plasma membrane] + 10 ATP [cytosol] => Man,Man9GlucNAc2,p-3S,2Y-CDH1:p-Y-CTNND1 [plasma membrane] + 2 CTNNA1 [cytosol] + 10 ADP [cytosol] + p-Y-CTNNB1,p-Y-JUP [cytosol]
Catalysed by: MyrG-p-Y419-SRC [plasma membrane], protein tyrosine kinase activity (active unit: MyrG-p-Y419-SRC) (EC 2.7.10.2)
Where:
  Man,Man9GlucNAc2,p-3S-CDH1:CTNNB1,JUP:CTNNA1:CTNND1 = any of Man,Man9GlucNAc2,p-3S-CDH1:JUP:CTNNA1:CTNND1, Man,Man9GlucNAc2,p-3S-CDH1:CTNNB1:CTNNA1:CTNND1
  Man,Man9GlucNAc2,p-3S-CDH1:JUP:CTNNA1:CTNND1 = complex of CTNND1, Man,Man9GlucNAc2,p-3S-CDH1:JUP:CTNNA1
  Man,Man9GlucNAc2,p-3S-CDH1:JUP:CTNNA1 = complex of CTNNA1, Man,Man9GlucNAc2,p-3S-CDH1:JUP
  Man,Man9GlucNAc2,p-3S-CDH1:JUP = complex of JUP, Man,Man9GlucNAc2,p-3S-CDH1
  Man,Man9GlucNAc2,p-3S-CDH1: with N4-(N-acetylamino)glucosyl-L-asparagine at 558, N4-(N-acetylamino)glucosyl-L-asparagine at 570, N4-(N-acetylamino)glucosyl-L-asparagine at 622, N4-(N-acetylamino)glucosyl-L-asparagine at 637, O-mannosyl-L-serine at 280, O-mannosyl-L-threonine at 285, O-mannosyl-L-threonine at 358, O-mannosyl-L-threonine at 470, O-mannosyl-L-threonine at 472, O-mannosyl-L-threonine at 509, O-mannosyl-L-threonine at 576, O-mannosyl-L-threonine at 578, O-mannosyl-L-threonine at 580, O-phospho-L-serine at 838, O-phospho-L-serine at 851, O-phospho-L-serine at 853
  Man,Man9GlucNAc2,p-3S-CDH1:CTNNB1:CTNNA1:CTNND1 = complex of CTNND1, Man,Man9GlucNAc2,p-3S-CDH1:CTNNB1:CTNNA1
  Man,Man9GlucNAc2,p-3S-CDH1:CTNNB1:CTNNA1 = complex of CTNNA1, Man,Man9GlucNAc2,p-3S-CDH1:CTNNB1
  Man,Man9GlucNAc2,p-3S-CDH1:CTNNB1 = complex of CTNNB1, Man,Man9GlucNAc2,p-3S-CDH1
  Man,Man9GlucNAc2,p-3S,2Y-CDH1:p-Y-CTNND1 = any of Man,Man9GlucNAc2,p-3S,2Y-CDH1:p-Y-CTNND1
  p-Y-CTNNB1,p-Y-JUP = any of p-Y-CTNNB1, p-Y-JUP
  p-Y-CTNNB1: with O4'-phospho-L-tyrosine
  p-Y-JUP: with O4'-phospho-L-tyrosine
  MyrG-p-Y419-SRC: with N-myristoylglycine at 2, O4'-phospho-L-tyrosine at 419
References, PMID: 19711372, 14517306, 18057010, 11836526, 15601859, 21685945, 29356040, 8425900, 22252131

2. CBLL1 binds p-Y-CDH1
In the canine cell line MDCK, endogenous CBLL1 (Hakai), an E3 ubiquitin ligase, interacts with endogenous CDH1 (E-cadherin) at the plasma membrane (Fujita et al. 2002). The interaction between endogenous canine CBLL1 and CDH1 in MDCK cells is stimulated by hepatocyte growth factor, a ligand for MET and EGFR receptor tyrosine kinases, suggesting that the interaction is dependent on tyrosine phosphorylation (Fujita et al. 2002). Two tyrosine residues in the juxtamembrane domain of a recombinant mouse CDH1 (Y755 and Y756), which are subject to phosphorylation by a recombinant avian SRC, are needed for binding of the endogenous recombinant mouse CBLL1 when all three proteins are expressed in human HEK293 cell line (Fujita et al. 2002). In human breast cancer cell line MCF7, binding of CBLL1 to CDH1 is stimulated by calcium depletion-mediated activation of CDC42 RHO GTPase and the consequent SRC activation (Shen et al. 2008). In human hepatocellular carcinoma cell line HepG2, activation of SRC and FYN kinases, which can be triggered by the integrin-interacting protein BSG (also known as Basigin or CD147) (Lu et al. 2018) stimulates binding of the endogenous CBLL1 and CDH1 (Chen et al. 2009; Lu et al. 2018). In the human colon carcinoma cell line T84, IFNG (inteferfon-gamma)-stimulates binding of CBLL1 to CDH1, which is dependent on the tyrosine phosphorylation of CDH1 by FYN kinase (Smyth et al. 2012). Overexpression of a recombinant mouse CBLL1 in MDCK cells reduces the interaction between endogenous canine CTNND1 and CDH1, suggesting that binding of CBLL1 and CTNND1 to CDH1 are mutually exclusive (Fujita et al. 2002). Based on the crystal structure of a recombinant mouse CBLL1, CBLL1 functions as a Zn2+-coordinated homodimer (Mukherjee et al. 2012). Using a recombinant mouse CBLL1 and a recombinant human CDH1, it was reported that the minimum CDH1 phosphotyrosine-binding sequence in CBLL1 is within amino acid residues 148-206, while CDH1 phosphorylated tyrosine residue Y754 is essential for CBLL1 binding (Mukherjee et al. 2012: recombinant avian SRC was used for CDH1 phosphorylation).
A gradual increase in CBLL1 expression has been noted going from healthy human colon tissue, through adenoma and increasing grades of colon adenocarcinoma (Castosa et al. 2018). Ectopic overexpression of CBLL1 significantly increases tumorigenic potential of MDCK cells in nude mice, which is accompanied with decreased CDH1 level and mesenchymal phenotype (Castosa et al. 2018).
Reaction: Man,Man9GlucNAc2,p-3S,2Y-CDH1:p-Y-CTNND1 [plasma membrane] + 2 CBLL1 dimer:Zn2+ [cytosol] => 2 CTNND1 [plasma membrane] + 2 CBLL1:p-2Y-CDH1 [plasma membrane]
Where:
  CBLL1 dimer:Zn2+ = complex of 2 CBLL1, Zn2+
  CBLL1:p-2Y-CDH1 = complex of Man,Man9GlucNAc2,p-3S,2Y-CDH1, CBLL1 dimer:Zn2+
  Man,Man9GlucNAc2,p-3S,2Y-CDH1: with N4-(N-acetylamino)glucosyl-L-asparagine at 558, N4-(N-acetylamino)glucosyl-L-asparagine at 570, N4-(N-acetylamino)glucosyl-L-asparagine at 622, N4-(N-acetylamino)glucosyl-L-asparagine at 637, O-mannosyl-L-serine at 280, O-mannosyl-L-threonine at 285, O-mannosyl-L-threonine at 358, O-mannosyl-L-threonine at 470, O-mannosyl-L-threonine at 472, O-mannosyl-L-threonine at 509, O-mannosyl-L-threonine at 576, O-mannosyl-L-threonine at 578, O-mannosyl-L-threonine at 580, O-phospho-L-serine at 838, O-phospho-L-serine at 851, O-phospho-L-serine at 853, O4'-phospho-L-tyrosine at 753, O4'-phospho-L-tyrosine at 754
References, PMID: 19711372, 29472634, 18057010, 22715382, 11836526, 29356040, 22252131
Follows, from another pathway: CDH1 is phosphorylated on tyrosine residues
Followed by: step 3

3. CBLL1 ubiquitinates CDH1
A recombinant mouse CBLL1 (Hakai), an E3 ubiquitin ligase, was first shown to ubiquitinate a recombinant mouse CDH1 (E-cadherin) in human HEK293 cell line and this ubiquitination was dependent on the expression of a recombinant avian SRC (Fujita et al. 2002). Ubiquitination of the endogenous canine CDH1 in canine cell line MDCK is stimulated by ectopically overexpressed recombinant moues CBLL1 and further enhanced by treatment with HGF, a ligand of receptor tyrosine kinases EGFR and MET, which can also activate SRC (Fujita et al. 2002). In the human breast cancer cell line MCF7, ubiquitination of CDH1 downstream of calcium depletion-activated CDC42 RHO GTPase and SRC kinase is dependent on CBLL1 (Shen et al. 2008). In the human hepatocellular carcinoma cell line HepG2, activation of SRC and FYN kinases increases both interaction between CBLL1 and CDH1 and the level of ubiquitinated CDH1 (Chen et al. 2009). The integrin-interacting protein BSG (also known as Basigin or CD147), which triggers SRC activation in HepG2 cells, promotes CBLL1-mediated ubiquitination of CDH1 (Lu et al. 2018). In a study in which recombinant mouse CDH1 constructs, either full-length or just involving the juxtamembrane domain (JMD) of CDH1, were expressed in the canine MDCK cell line, it was found that two conserved lysine residues in the JMD (K740 and K818 in mouse CDH1, corresponding to K738 and K816 in human CDH1) are required for CDH1 ubiquitination and that CDH1 ubiquitination interferes with CTNND1 (p120 catenin or delta-catenin) binding (Hartsock and Nelson 2012). In the human colon carcinoma cell line T84, IFNG (inteferfon-gamma)-stimulated ubiquitination of CDH1 is dependent on CBLL1 (Smyth et al. 2012). Using recombinant human proteins expressed in human colon adenocarcinoma cell line Caco-2, it was found that the kinesin protein KIFC3 can recruit a deubiquitinating enzyme USP47 to adherens junctions to remove ubiquitins ligated to CDH1 by CBLL1 and prevent CDH1 degradation (Sako-Kubota et al. 2014).
Reaction: CBLL1:p-2Y-CDH1 [plasma membrane] + 6 ubiquitin [cytosol] => CBLL1:PolyUb-p-2Y-CDH1 [plasma membrane]
Catalysed by: CBLL1:p-2Y-CDH1 [plasma membrane], ubiquitin-protein transferase activity (active unit: CBLL1 dimer:Zn2+) (EC 6.3.2.19)
Where:
  ubiquitin = any of RPS27A(1-76), UBA52(1-76), UBB(1-76), UBB(77-152), UBB(153-228), UBC(1-76), UBC(77-152), UBC(153-228), UBC(229-304), UBC(305-380), UBC(381-456), UBC(457-532), UBC(533-608), UBC(609-684)
  CBLL1:PolyUb-p-2Y-CDH1 = complex of PolyUb-K740,K818-CDH1, CBLL1 dimer:Zn2+
  PolyUb-K740,K818-CDH1: with N4-(N-acetylamino)glucosyl-L-asparagine at 558, N4-(N-acetylamino)glucosyl-L-asparagine at 570, N4-(N-acetylamino)glucosyl-L-asparagine at 622, N4-(N-acetylamino)glucosyl-L-asparagine at 637, O-mannosyl-L-serine at 280, O-mannosyl-L-threonine at 285, O-mannosyl-L-threonine at 358, O-mannosyl-L-threonine at 470, O-mannosyl-L-threonine at 472, O-mannosyl-L-threonine at 509, O-mannosyl-L-threonine at 576, O-mannosyl-L-threonine at 578, O-mannosyl-L-threonine at 580, O-phospho-L-serine at 838, O-phospho-L-serine at 851, O-phospho-L-serine at 853, O4'-phospho-L-tyrosine at 753, O4'-phospho-L-tyrosine at 754, ubiquitinylated lysine at 740, ubiquitinylated lysine at 818
References, PMID: 19711372, 18057010, 22715382, 25253721, 11836526, 29356040, 22693575
Followed by: step 4

4. Ubiquitinated CDH1 is endocytosed
Ectopic overexpression of a recombinant mouse CBLL1 (Hakai), an E3 ubiqutin ligase, in the canine cell line MDCK, promotes the internalization of the endogenous CDH1 (E-cadherin) through endocytosis and shortens the half-life of CDH1, leading to loss of adherens junctions and cell scattering (Fujita et al. 2002). ARF6, RAB5, and RAB7 are involved in trafficking of recombinant mouse CDH1 to lysosome for degradation in MDCK cells upon SRC-facilitated tyrosine phosphorylation and ubiquitination of CDH1 (Palacios et al. 2005). In the human breast cancer cell line MCF7, calcium depletion-triggered activation of CDC42 RHO GTPase and SRC kinase correlates with increased CBLL1-dependent ubiquitination and internalization that leads to lysosome-dependent degradation of CDH1, while the proteasome did not appear to play a significant role in CDH1 degradation downstream of CBLL1-mediated ubiquitination (Shen et al. 2008). In the human hepatocellular carcinoma cell line HepG2, activation of SRC and FYN kinases correlates with increased binding of CBLL1 to CDH1 and increased CDH1 ubiquitination and internalization, leading to CDH1 degradation through both proteasomal and lysosomal route (Chen et al. 2009). In a study in which recombinant mouse CDH1 constructs, either full-length or just involving the juxtamembrane domain (JMD) of CDH1, were expressed in the canine MDCK cell line, it was found that the proteasome is at least partially responsible for degradation of the ubiquitinated CDH1 (Hartsock and Nelson 2012). In the human colon carcinoma cell line T84, IFNG (interferon γ)-stimulated internalization of CDH1 is dependent on FYN kinase and CBLL1, and both the lysosome and the proteasome contribute to degradation of internalized CDH1 (Smyth et al. 2012). RAF kinase may promote the sorting of internalized CDH1 from the endosome to the lysosome compartment rather than to the recycling route (Janda et al. 2006).
Reaction: CBLL1:PolyUb-p-2Y-CDH1 [plasma membrane] => CBLL1:PolyUb-p-2Y-CDH1 [early endosome membrane]
References, PMID: 19711372, 18057010, 16751808, 22715382, 15601859, 11836526, 22693575
Followed by: step 5

5. Ubiquitinated CDH1 translocates to lysosomes for degradation
ARF6, RAB5, and RAB7 were reported to be involved in trafficking of a recombinant mouse CDH1 (E-cadherin) to lysosome for degradation in MDCK cells upon SRC-facilitated tyrosine phosphorylation and ubiquitination of CDH1 (Palacios et al. 2005). In the human breast cancer cell line MCF7, CBLL1 (Hakai)-mediated CDH1 ubiquitination and internalization leads to lysosome-dependent degradation of CDH1, while the proteasome does not appear to play a significant role (Shen et al. 2008). In the human hepatocellular carcinoma cell line HepG2, CBLL1-facilitated CDH1 ubiquitination and internalization was reported to lead to CDH1 degradation through both proteasomal and lysosomal routes (Chen et al. 2009). The integrin-interacting protein BSG (also known as besigin or CD147) was reported to promote lysosomal localization and degradation of CDH1 in HepG2 cells (Lu et al. 2018). In a study in which recombinant mouse CDH1 constructs, either full-length or just involving the juxtamembrane domain (JMD) of CDH1, were expressed in the canine MDCK cell line, it was found that proteasome is at least partially responsible for degradation of the ubiquitinated CDH1 (Hartsock and Nelson 2012). In the human colon carcinoma cell line T84, IFNG (interferon-gamma)-stimulated internalization of CDH1 is dependent on FYN kinase and CBLL1, and both lysosome and proteasome contribute to degradation of internalized CDH1 (Smyth et al. 2012). RAF kinase may promote the sorting of internalized CDH1 from the endosome to the lysosome compartment rather than to the recycling route (Janda et al. 2006).
Reaction: CBLL1:PolyUb-p-2Y-CDH1 [early endosome membrane] => CBLL1:PolyUb-p-2Y-CDH1 [lysosomal membrane]
References, PMID: 19711372, 18057010, 16751808, 22715382, 15601859, 29356040, 22693575
Followed by: step 6

6. Lysosomal degradation of ubiquitinated CDH1
CBLL1 (Hakai)-ubiquitinated CDH1 (E-cadherin) is preferentially, if not exclusively, degraded through the lysosomal route. Among lysosomal peptidases, cathepsin B (CTSB), cathepsin L (CTSL), and cathepsin S (CTSS) were reported to be involved in lysosomal degradation of CDH1 based on in vivo studies with cathepsin gene knockouts in a mouse model of pancreatic islet carcinogenesis and in vitro assays using recombinant human CDH1 and recombinant human CTSB, CTSL, and CTSS (Gocheva et al. 2006). Expression of these cathepsins is elevated in mouse pancreatic endocrine tumors, and knockout of individual cathepsin genes reduces tumor invasiveness (Gocheva et al. 2006). Human pancreatic endocrine tumors frequently overexpress CTSB and CTSL and expression levels of these cathepsins correlate with malignancy (Gocheva et al. 2006). Lysosomal degradation of a recombinant mouse CDH1 (E-cadherin) was reported in MDCK cells upon SRC-facilitated tyrosine phosphorylation and ubiquitination of CDH1 (Palacios et al. 2005). In the human breast cancer cell line MCF7, CBLL1 (Hakai) promotes lysosome-dependent degradation of CDH1, while the proteasome does not appear to play a significant role (Shen et al. 2008). In the human hepatocellular carcinoma cell line HepG2, CBLL1 was reported to facilitate CDH1 degradation through both proteasomal and lysosomal routes (Chen et al. 2009). The integrin-interacting protein BSG (also known as besigin or CD147) was reported to promotes lysosomal localization and degradation of CDH1 in HepG2 cells, with no significant proteasome involvement (Lu et al. 2018). In a study in which recombinant mouse CDH1 constructs, either full-length or just involving the juxtamembrane domain (JMD) of CDH1, were expressed in the canine MDCK cell line, it was found that proteasome is at least partially responsible for degradation of the ubiquitinated CDH1 (Hartsock and Nelson 2012). In the human colon carcinoma cell line T84, IFNG (interferon-gamma)-stimulated internalization of CDH1 is dependent on FYN kinase and CBLL1, and both the lysosome and the proteasome contribute to degradation of internalized CDH1 (Smyth et al. 2012). Using recombinant human proteins expressed in human colon adenocarcinoma cell line Caco-2 it was reported that the proteasome is responsible for cleavage of the cytosolic tail of endocytosed CDH1 at the JMD, which is a pre-requisite for the lysosomal degradation of the extracellular region of CDH1 (Sako-Kubota et al. 2014).
Reaction: CBLL1:PolyUb-p-2Y-CDH1 [lysosomal membrane] => CBLL1 dimer:Zn2+ [cytosol]
Catalysed by: (CTSB,CTSL,CTSS) [lysosomal lumen], peptidase activity (active unit: CTSS, CTSB, CTSL) (EC 3.4)
Where:
  (CTSB,CTSL,CTSS) = any of CTSS, CTSB, CTSL
  CTSB = complex of CTSB(129-333), CTSB(80-126)
  CTSL = complex of CTSL1(114-288), CTSL(292-333)
References, PMID: 19711372, 18057010, 22715382, 25253721, 15601859, 16481467, 29356040, 22693575

7. SRC promotes RAC1 and CDC42 activation by phosphorylating RAC1 and CDC42 GEFs
SRC promotes RAC1 activation primarily through tyrosine phosphorylation of RAC1 guanine nucleotide exchange factors (GEFs), which increases their activity in catalyzing formation of RAC1:GTP complexes.
SRC phosphorylates ELMO1, a component of bipartite RAC1 GEF DOCK1:ELMO1 (also known as DOCK180:ELMO1), on a conserved tyrosine residue Y724 and possibly Y720, which promotes RAC1 activation (Makino et al. 2015: human DOCK1 and ELMO1, and chicken SRC, expressed in human embryonic kidney cell line HEK293). SRC was also reported to directly phosphorylate DOCK1 (Feng et al. 2012: chicken SRC and endogenous proteins in human glioblastoma cell lines were used; Slomiany and Slomiany 2015: endogenous proteins in rat gastric mucosa cells and SRC family inhibitor were used) on tyrosine residue Y722 (Feng et al. 2012), leading to RAC1 activation (Feng et al. 2012; Slomiany and Slomiany 2015).
SRC phosphorylates RAC1 GEFs TIAM1 and VAV2, leading to RAC1 activation (Servitja et al. 2003: chicken SRC, human TIAM1 and mouse VAV2 expressed in HEK293 cell line). The involvement of both SRC and TIAM1 in RAC1 activation are supported by findings in bovine aortic endothelial cells using endogenous bovine proteins (Gonzalez et al. 2006). In human umbilical vein endothelial cells (HUVECs), VEGF treatment leads to RAC1 activation, which is dependent on SRC-mediated tyrosine phosphorylation of VAV2 (Garrett et al. 2008, Ju et al. 2017) on tyrosine residue Y172 (Ju et al. 2017). SRC-mediated phosphorylation of VAV2 on Y172 was also shown to be required in human colon adenocarcinoma cell line HT29 (Gianni et al. 2008: endogenous human proteins). SRC was also reported to phosphorylate VAV2 in mouse podocytes, activating RAC1 (Lu et al. 2008: endogenous mouse proteins). SRC-mediated phosphorylation of VAV2 and the subsequent RAC1 activation may require prior SRC-mediated activation of CDC42 by phosphorylation of the CDC42 GEF FARP2 (also known as FERM or FRG) (Kawakatsu et al. 2005: human SRC, mouse VAV2 and RAC1 of unspecified species origin expressed in mouse fibroblast L cells were used; human and mouse RAC1 share 100% sequence identity). It was previously shown that SRC phosphorylates FARP2 (also known as FERM or FRG), leading to increased CDC42 activation (Miyamoto et al. 2003: human proteins expressed in HEK293 cells were used).
SRC phosphorylates RAC1 and CDC42 GEF ARHGEF4 (also known as ASEF) on tyrosine residue 165, leading to RAC1 activation (Itoh et al. 2008: endogenous proteins in human lung adenocarcinoma cell line A431 were used, with ARHGEF4 isoform in the paper corresponding to the splicing isoform 3 in UniProt, which lacks the first 71 amino acids, so that in this isoform the phosphorylated tyrosine is at position Y94).
When it comes to SRC-mediated phosphorylation of the RAC1 GEF ARHGEF7 (also known as βPix-b), contradictory findings have been reported. SRC was found to phosphorylate ARHGEF7, leading to RAC1 activation (Shin et al. 2019). A subsequent study, however, found that SRC promotes RAC1 activation through ARHGEF7 indirectly, not by phosphorylating ARHGEF7, but by promoting its recruitment to the plasma membrane (Kawase et al. 2022).
RAC1 itself may be a direct phosphorylation target of SRC (Chang et al. 2011).
SRC may also stimulate RAC1 activity indirectly. Namely, SRC has been reported to contribute to activating phosphorylation of STAT3, leading to STAT3-medatied transcription of RAC1 GEF DOCK8 (Wang et al. 2015). SRC-mediated phosphorylation of RAC1 GDP dissociation inhibitors ARHGDIB (also known as RhoGDI2) (Wu et al. 2009) and ARHGDIA (also known as RhoGDI1 or RhoGDI) (DerMardirossian et al. 2006: phosphorylation of human ARHGDIA on Y156 by chicken SRC; Lee et al. 2015) decreases their association with RAC1/CDC42/RHOA, leading to increased RAC1/CDC42/RHOA activity (DerMardirossian et al. 2006, Wu et al. 2009, Lee et al. 2015).
Reaction: SRC targeted RAC1/CDC42 GEFs + ATP => ADP + SRC-phosphorylated RAC1/CDC42 GEFs
Compartment: cytosol
Catalysed by: MyrG-p-Y419-SRC [plasma membrane], protein tyrosine kinase activity (active unit: MyrG-p-Y419-SRC) (EC 2.7.10.2)
Where:
  SRC targeted RAC1/CDC42 GEFs = any of SRC-targeted RAC1 GEFs, SRC-targeted CDC42 GEFs
  SRC-targeted RAC1 GEFs = any of DOCK1:ELMO1, Tiam1, VAV2, ARHGEF4
  DOCK1:ELMO1 = complex of DOCK1, ELMO1
  SRC-targeted CDC42 GEFs = any of FARP2
  SRC-phosphorylated RAC1/CDC42 GEFs = any of SRC-phosphorylated RAC1 GEFs, SRC-phosphorylated CDC42 GEFs
  SRC-phosphorylated RAC1 GEFs = any of p-Y722-DOCK1:p-Y724-ELMO1, p-Y165-ARHGEF4, p-Y172-VAV2, p-Y-TIAM1
  p-Y722-DOCK1:p-Y724-ELMO1 = complex of p-Y722-DOCK1, p-Y724-ELMO1
  p-Y722-DOCK1: with O4'-phospho-L-tyrosine at 722
  p-Y724-ELMO1: with O4'-phospho-L-tyrosine at 724
  p-Y165-ARHGEF4: with O4'-phospho-L-tyrosine at 165
  p-Y172-VAV2: with O4'-phospho-L-tyrosine at 172
  p-Y-TIAM1: with O4'-phospho-L-tyrosine
  SRC-phosphorylated CDC42 GEFs = any of p-Y-FARP2
  p-Y-FARP2: with O4'-phospho-L-tyrosine
References, PMID: 26205662, 35085554, 12810717, 15485841, 16943322, 25428919, 16339142, 28278510, 30683798, 22163037, 17686471, 18463161, 25666508, 25957600, 19321744, 22323579, 18234668, 18653540
Followed by: step 8

8. SRC-phosphorylated RAC1,(CDC42) GEFs activate RAC1,(CDC42)
SRC-phosphorylated RAC1/CDC42 guanine nucleotide exchange factors (GEFs), show increased activity in catalyzing formation of RAC1:GTP/CDC42:GTP complexes.
SRC-phosphorylated ELMO1 and DOCK1, components of the bipartite RAC1 GEF DOCK1:ELMO1 (also known as DOCK180:ELMO1), promote RAC1 activation (Makino et al. 2015: human DOCK1 and ELMO1, and chicken SRC, expressed in human embryonic kidney cell line HEK293; Feng et al. 2012: chicken SRC and endogenous DOCK1 and RAC1 proteins in human glioblastoma cell lines were used; Slomiany and Slomiany 2015: endogenous DOCK1, SRC and RAC1 proteins in rat gastric mucosa cells and SRC family inhibitor were used).
SRC phosphorylated RAC1 GEFs TIAM1 and VAV2 activate RAC1 (Servitja et al. 2003: chicken SRC, human TIAM1 and mouse VAV2 expressed in HEK293 cell line; Gonzalez et al. 2006: bovine aortic endothelial cells using endogenous bovine proteins - TIAM1 phosphorylation; Garrett et al. 2008; Ju et al. 2017: human umbilical vein endothelial cells, HUVECs, VAV2 phosphorylation downstream of VEGF treatment; Gianni et al. 2008: human colon adenocarcinoma cell line HT29, endogenous human proteins, VAV2 phosphorylation; Lu et al. 2008: VAV2 phosphorylation in mouse podocytes). SRC-mediated phosphorylation of VAV2 and the subsequent RAC1 activation may require prior SRC-mediated activation of CDC42 by phosphorylation of the CDC42 GEF FARP2 (also known as FERM or FRG) (Kawakatsu et al. 2005: human SRC, mouse VAV2 and RAC1 of unspecified species origin expressed in mouse fibroblast L cells were used; human and mouse RAC1 share 100% sequence identity; Miyamoto et al. 2003: human SRC, FARP2 and CDC42 proteins expressed in HEK293 cells were used).
SRC-phosphorylated RAC1 and CDC42 GEF ARHGEF4 (also known as ASEF) activates RAC1 activation (Itoh et al. 2008: endogenous proteins in human lung adenocarcinoma cell line A431 were used, with ARHGEF4 isoform in the paper corresponding to the splicing isoform 3 in UniProt, which lacks the first 71 amino acids).
When it comes to SRC-mediated phosphorylation of the RAC1 GEF ARHGEF7 (also known as βPix-b), contradictory findings have been reported. SRC was found to phosphorylate ARHGEF7, leading to RAC1 activation (Shin et al. 2019). A subsequent study, however, found that SRC promotes RAC1 activation through ARHGEF7 indirectly, not by phosphorylating ARHGEF7, but by promoting its recruitment to the plasma membrane (Kawase et al. 2022).
RAC1 itself may be a direct phosphorylation target of SRC (Chang et al. 2011).
SRC may also stimulate RAC1 activity indirectly. Namely, SRC has been reported to contribute to activating phosphorylation of STAT3, leading to STAT3-medatied transcription of RAC1 GEF DOCK8 (Wang et al. 2015). SRC-mediated phosphorylation of RAC1 GDP dissociation inhibitors ARHGDIB (also known as RhoGDI2) (Wu et al. 2009) and ARHGDIA (also known as RhoGDI1 or RhoGDI) (DerMardirossian et al. 2006: phosphorylation of human ARHGDIA on Y156 by chicken SRC; Lee et al. 2015) decreases their association with RAC1/CDC42/RHOA, leading to increased RAC1/CDC42/RHOA activity (DerMardirossian et al. 2006, Wu et al. 2009, Lee et al. 2015).
Reaction: RAC1:GDP,(CDC42:GDP) [plasma membrane] + GTP [cytosol] => GDP [cytosol] + RAC1:GTP,(CDC42:GTP) [plasma membrane]
Catalysed by: SRC-phosphorylated RAC1/CDC42 GEFs [cytosol], guanyl-nucleotide exchange factor activity
Where:
  RAC1:GDP,(CDC42:GDP) = any of RAC1:GDP, CDC42:GDP
  RAC1:GDP = complex of GGC-PalmC-RAC1, GDP
  GGC-PalmC-RAC1: with S-palmitoyl-L-cysteine at 178, S-geranylgeranyl-L-cysteine at 189
  CDC42:GDP = complex of GDP, CDC42
  RAC1:GTP,(CDC42:GTP) = any of RAC1:GTP, CDC42-GTP
  RAC1:GTP = complex of GTP, RAC1
  CDC42-GTP = complex of GTP, CDC42
References, PMID: 26205662, 35085554, 12810717, 15485841, 16943322, 25428919, 16339142, 28278510, 30683798, 22163037, 17686471, 18463161, 25666508, 25957600, 19321744, 22323579, 18234668, 18653540

9. SRC downregulates CDH11
High level of SRC activity, achieved by expression of the constitutively active chicken SRC-Y527F mutant in the mouse fibroblast cell line Balb/c3T3, leads to downregulation of CDH11. The mechanism has not been examined further (Adan et al. 2022).
Reaction: CDH11:CTNDD1:CTNNB1/JUP:CTNNA1 [plasma membrane] => CTNNB1,JUP [cytosol] + CTNND1 [plasma membrane] + CTNNA1 [cytosol]
Activated by: MyrG-p-Y419-SRC [plasma membrane]
Where:
  CDH11:CTNDD1:CTNNB1/JUP:CTNNA1 = any of CDH11:CTNND1:CTNNB1:CTNNA1, CDH11:CTNND1:JUP:CTNNA1
  CDH11:CTNND1:CTNNB1:CTNNA1 = complex of CDH11:CTNND1:CTNNB1, CTNNA1
  CDH11:CTNND1:CTNNB1 = complex of CTNND1, CDH11, CTNNB1
  CDH11:CTNND1:JUP:CTNNA1 = complex of CDH11:CTNND1:JUP, CTNNA1
  CDH11:CTNND1:JUP = complex of CTNND1, JUP, CDH11
  CTNNB1,JUP = any of CTNNB1, JUP

Participating genes (23): ARHGEF4, CBLL1, CDC42, CDH1, CDH11, CTNNA1, CTNNB1, CTNND1, CTSB, CTSL, CTSS, DOCK1, ELMO1, FARP2, JUP, RAC1, RPS27A, SRC, TIAM1, UBA52, UBB, UBC, VAV2

Pathway: SRC activates STAT3 in a quantitative manner, through Cadherin-11 (CDH11), RAC1 and gp130 (IL6ST)
Reactome R-HSA-9958810

Parent pathway: Activation of STAT3 by cadherin engagement

Early results demonstrated that mutationally activated, oncogenic chicken SRC (SRC-Y527F) activates STAT3 and requires STAT3 activity for neoplastic conversion (Turkson et al. 1998, Bromberg et al. 1998). Regarding the mechanism, it was later shown that SRC-Y527F increases RAC levels, leading to secretion of IL6, which leads to STAT3 activation. Interestingly however, SRC-Y527F also downregulates cadherins (CDH11 and CDH1), in a quantitative manner, while cadherins are required for the integrity of IL6ST for IL6 family signalling. As a result, SRC-Y527F expression to intermediate levels allows sufficient CDH11, hence IL6ST levels, for STAT3 activation, as previously reported (Turkson et al. 1998, Bromberg et al. 1998). However, expressed to high levels, SRC-Y527F eliminates CDH11, hence IL6ST signaling, thus eliminating p-Y705-STAT3 entirely.
Taken together, these data reveal the existence of a loop between SRC, CDH11, IL6/IL6ST and STAT3. This fine balance between SRC-Y527F and CDH11 levels which is required for STAT3 activation and cellular survival, results in an increase (rather than a decrease) in p-Y705-STAT3 in cells with high-chicken SRC-Y527F upon SRC inhibition (Adan et al. 2022), a finding which could have significant therapeutic implications regarding inhibitors of activated SRC (Adan, Guy et al. 2022, reviewed in Adan et al. 2022).
It is interesting to note that a number of oncogenes, such as the membrane-bound, middle Tumor Antigen of the mouse polyoma virus, transform cells through binding to and increasing the kinase activity of the cellular SRC (Raptis et al. 1985). In addition, it was also demonstrated that nuclear oncogenes such as SVLT (Simian Virus 40 Large Tumor antigen) are also able to activate STAT3 (Vultur et al. 2005), and that SVLT requires c-SRC for oncogenic transformation (Arulanandam et al. 2010).
Interestingly, a cellular STAT3 inhibitor, the Caveolin-1 (CAV1) protein, reduces IL6ST and p-Y705-STAT3 by binding to and sequestering cadherins onto its scaffolding domain (Geletu et al. 2018). Therefore, it appears that the road to STAT3 is “paved with cadherins”, either to increase, or to decrease, STAT3 activity (reviewed in Adan et al. 2022).
References, PMID: 36010614, 2426583, 29458077, 20150616, 9566874, 35411090, 9566875, 15917293